Zinc transporter ZIP5 (gene SLC39A5, UniProt Q6ZMH5, HMDBP11938, locus 12q13.3); also called Solute carrier family 39 member 5, Zrt- and Irt-like protein 5, ZIP-5

Organism: Homo sapiens
Specific function: May play a role in polarized cells by carrying out serosal-to-mucosal zinc transport. Seems to play a central role in controlling organismal zinc status (By similarity).

Associated metabolites
TGF-beta

Gene Ontology
Biological process: zinc ion transport; cellular response to zinc ion starvation; transmembrane transport
Cellular component: basolateral plasma membrane; integral to membrane
Molecular function: metal ion transmembrane transporter activity